L-homocysteine biosynthesis in Cupriavidus necator (strain ATCC 17699 / DSM 428 / KCTC 22496 / NCIMB 10442 / H16 / Stanier 337) (Ralstonia eutropha)

Class: Amino-acid biosynthesis

Sub-pathway: L-homocysteine from S-adenosyl-L-homocysteine
Step 1 of 1: Adenosylhomocysteinase, gene ahcY (H16_A0244), UniProt Q0KF25, EC 3.13.2.1
  S-adenosyl-L-homocysteine + H2O = L-homocysteine + adenosine [RHEA:21708]
  Cofactors: NAD(+)
  Location: Cytoplasm
  Function: May play a key role in the regulation of the intracellular concentration of adenosylhomocysteine.
  Evidence for the pathway: by sequence model
